Equation: oxamate + carbamoyl phosphate = N-carbamoyl-2-oxoglycine + phosphate
Left side:
- oxamate: CHEBI:58363; formula C2H2NO3, charge -1; SMILES NC(=O)C(=O)[O-]
- carbamoyl phosphate [carbamoyl phosphate(2−)]: CHEBI:58228; formula CH2NO5P, charge -2; SMILES NC(=O)OP(=O)([O-])[O-]
Right side:
- N-carbamoyl-2-oxoglycine [oxalurate]: CHEBI:57824; formula C3H3N2O4, charge -1; SMILES NC(=O)NC(=O)C(=O)[O-]
- phosphate [hydrogenphosphate]: CHEBI:43474; formula HO4P, charge -2; SMILES O=P([O-])([O-])O
Reaction SMILES (left to right): NC(=O)C(=O)[O-].NC(=O)OP(=O)([O-])[O-]>>NC(=O)NC(=O)C(=O)[O-].O=P([O-])([O-])O
Status: approved, chemically balanced.

Enzymes curated in Swiss-Prot (4 proteins, 2 organisms):
- Escherichia coli (strain K12): allH (P0AAS5; physiological direction right-to-left; experimental; PMID:38888336); allG (P77129; physiological direction right-to-left; experimental; PMID:38888336); allF (Q47208; physiological direction right-to-left; experimental; PMID:38888336)
- Escherichia coli O157:H7: allH (P0AAS6; physiological direction right-to-left; by similarity)

Literature: PMID:14102876, PMID:13779744, PMID:38888336, PMID:14332445

Enzyme classification: EC 2.1.3.5, oxamate carbamoyltransferase
Gene Ontology function: GO:0050205 oxamate carbamoyltransferase activity
Cross-references: EcoCyc OXAMATE-CARBAMOYLTRANSFERASE-RXN; MetaCyc OXAMATE-CARBAMOYLTRANSFERASE-RXN; KEGG R02937
Comment: N-carbamoyl-2-oxoglycine == oxalurate
Rhea entry RHEA:22984.
